The proposed signaling pathway to preterm birth
Heightened uterine mammalian target of rapamycin complex 1 (mTORC1) signaling provokes preterm birth in mice. Yasushi Hirota, et al. Proc Natl Acad Sci U S A. 2011 Nov 1;108(44):18073-18078. PMC3207648, F6

The proposed signaling pathway to preterm birth. Uterine deletion of p53 in mice results in increased PI3K-Akt signaling, which suppresses TSC activity by phosphorylating TSC2. Thus, TSC's inhibition on mTORC1 signaling is released, reflecting higher levels of pS6, as well as p21 levels. These changes give rise to heightened cellular senescence associated with increased PGF2α generation via the COX2-PGFS pathway, driving preterm birth.

Possible Homo sapiens genes, matched automatically to the figure's text: MTOR, TSC1, TSC2, TP53, RPTOR
